MNXR119628: reaction in the MetaNetX namespace

Reaction: GDP-D-erythro-alpha-D-gluco-octose (MNXM1100735) = (methylsulfanyl)lincosamide (MNXM1106983)
Not balanced or not checked.

The same reaction in each source database:
- ModelSEED rxn46527: GDP-D-alpha-D-octose = methylthiolincosamide
